Organism: Homo sapiens

Regulation collected from pathway and interaction resources:
1. SERPINF1 (Pigment epithelium-derived factor) acts on [this gene product] [ICELLNET, connectomeDB2020; PMID 25535841]
2. AR (Androgen receptor) regulates transcription of [this gene product] [HTRIdb; PMID 20610535]

Intercellular roles and location: cell surface, extracellular, intracellular, plasma membrane transmembrane, receptor, transmembrane, transmembrane predicted

Target: PLXDC2
Identifier: Q6UX71
Protein name: Plexin domain-containing protein 2